Pathway figure: Insulin signaling pathway
Paper: Defect of insulin signal in peripheral tissues: Important role of ceramide. Rima Hage Hassan, et al. World J Diabetes. 2014 Jun 15;5(3):244-257. PMC4058729, F1

Caption: Insulin signaling pathway. Insulin binds with insulin receptor (IR) that activates the IR substrates (IRSs), the phosphoinositide-3-kinase (PI3K), and protein kinase B/Akt (PKBAkt). Activated PKB/Akt mediates insulin metabolic effects and regulates nutrients homeostasis. PIP2: Phosphorylate phosphatidylinositol, 4, 5-bisphosphate; PDK1: 3-phosphoinositide-dependent protein kinase 1; mTORC2: Mammalian target of rapamycin complex 2.
